Reaction: 2-oxoglutarate + O2 + gibberellin A44 (closed lactone form) = CO2 + succinate + gibberellin A98
Not balanced or not checked.
Compounds:
- 2-oxoglutarate (MNXM1368744; chebi:16810), C5H4O5, charge -2, SMILES O=C([O-])CCC(=O)C(=O)[O-]
- O2 (MNXM735438; chebi:15379), O2, charge 0, SMILES O=O
- gibberellin A44 (closed lactone form) (MNXM736482; metacycM:CPD-638), C20H25O5, charge -1, SMILES C=C1C[C@]23C[C@@]1(O)CC[C@H]2[C@@]12CCC[C@](C)(C(=O)OC1)[C@H]2[C@@H]3C(=O)[O-]
- CO2 (MNXM13; chebi:16526), CO2, charge 0, SMILES O=C=O
- succinate (MNXM25; chebi:30031), C4H4O4, charge -2, SMILES O=C([O-])CCC(=O)[O-]
- gibberellin A98 (MNXM731856; metacycM:CPD-885), C20H27O5, charge -1, SMILES C=C1C[C@]23C[C@H]1CC[C@H]2[C@]1(CO)C[C@H](O)C[C@@](C)(C=O)[C@H]1[C@@H]3C(=O)[O-]

The same reaction in each source database:
- MetaCyc: 2 H+ + gibberellin A44 (closed lactone form) + 2-oxoglutarate + dioxygen => gibberellin A98 + succinate + CO2
- ModelSEED: O2 + 2-Oxoglutarate + 2 H+ + Gibberellin 44 = CO2 + Succinate + GA98

Names: RXN-886.c; gibberellin 2beta-dioxygenase
EC numbers: 1.14.11.-; 1.14.11.13 (gibberellin 2beta-dioxygenase)
Source identifiers: MetaCyc RXN-886, ModelSEED rxn25198
MetaNetX MNXR122523
